5,7,3',4'-tetramethylluteolin
Rattus norvegicus, Comparative Toxicogenomics Database, MeSH C103111

5,7,3',4'-tetramethylluteolin results in increased expression of mRNA:
- Nfe2l2 (PMID 32208856)

Interactions in context:
- 5,7,3',4'-tetramethylluteolin inhibits the reaction [lead acetate results in increased expression of BAX mRNA] (PMID 32208856)
- 5,7,3',4'-tetramethylluteolin inhibits the reaction [lead acetate results in increased expression of BAX protein] (PMID 32208856)
- 5,7,3',4'-tetramethylluteolin inhibits the reaction [Methotrexate results in increased expression of BAX protein] (PMID 33530773)
- 5,7,3',4'-tetramethylluteolin inhibits the reaction [lead acetate results in decreased expression of BCL2 mRNA] (PMID 32208856)
- 5,7,3',4'-tetramethylluteolin inhibits the reaction [lead acetate results in decreased expression of BCL2 protein] (PMID 32208856)
- 5,7,3',4'-tetramethylluteolin inhibits the reaction [Methotrexate results in decreased expression of BCL2 protein] (PMID 33530773)
- 5,7,3',4'-tetramethylluteolin inhibits the reaction [lead acetate results in increased expression of CASP3 mRNA] (PMID 32208856)
- 5,7,3',4'-tetramethylluteolin inhibits the reaction [lead acetate results in increased expression of CASP3 protein] (PMID 32208856)
- 5,7,3',4'-tetramethylluteolin inhibits the reaction [Methotrexate results in increased expression of CASP3 protein] (PMID 33530773)
- 5,7,3',4'-tetramethylluteolin inhibits the reaction [lead acetate results in decreased expression of CAT mRNA] (PMID 32208856)
- 5,7,3',4'-tetramethylluteolin inhibits the reaction [Methotrexate results in decreased activity of CAT protein] (PMID 33530773)
- 5,7,3',4'-tetramethylluteolin inhibits the reaction [Methotrexate results in increased activity of GPT protein] (PMID 33530773)
- 5,7,3',4'-tetramethylluteolin inhibits the reaction [lead acetate results in decreased expression of GPX1 mRNA] (PMID 32208856)
- 5,7,3',4'-tetramethylluteolin inhibits the reaction [lead acetate results in decreased expression of GSR mRNA] (PMID 32208856)
- 5,7,3',4'-tetramethylluteolin inhibits the reaction [Methotrexate results in decreased activity of GSR protein] (PMID 33530773)
- 5,7,3',4'-tetramethylluteolin inhibits the reaction [lead acetate results in decreased expression of HMOX1 mRNA] (PMID 32208856)
- 5,7,3',4'-tetramethylluteolin inhibits the reaction [lead acetate results in increased expression of IL1B mRNA] (PMID 32208856)
- 5,7,3',4'-tetramethylluteolin inhibits the reaction [lead acetate results in increased expression of IL1B protein] (PMID 32208856)
- 5,7,3',4'-tetramethylluteolin inhibits the reaction [Methotrexate results in increased expression of IL1B protein] (PMID 33530773)
- 5,7,3',4'-tetramethylluteolin inhibits the reaction [lead acetate results in decreased expression of NFE2L2 mRNA] (PMID 32208856)
- 5,7,3',4'-tetramethylluteolin inhibits the reaction [Methotrexate results in increased expression of NFE2L2 mRNA] (PMID 33530773)
- 5,7,3',4'-tetramethylluteolin inhibits the reaction [lead acetate results in increased expression of NOS2 mRNA] (PMID 32208856)
- 5,7,3',4'-tetramethylluteolin inhibits the reaction [Methotrexate results in increased expression of RELA protein] (PMID 33530773)
- 5,7,3',4'-tetramethylluteolin inhibits the reaction [lead acetate results in decreased expression of SOD2 mRNA] (PMID 32208856)
- 5,7,3',4'-tetramethylluteolin inhibits the reaction [lead acetate results in increased expression of TNF mRNA] (PMID 32208856)
- 5,7,3',4'-tetramethylluteolin inhibits the reaction [lead acetate results in increased expression of TNF protein] (PMID 32208856)
- 5,7,3',4'-tetramethylluteolin inhibits the reaction [Methotrexate results in increased expression of TNF protein] (PMID 33530773)

Effects on cell and tissue processes:
- 5,7,3',4'-tetramethylluteolin inhibits the reaction [lead acetate results in increased apoptotic chromosome condensation], in Cerebral Cortex, Neurons (PMID 32208856)
- 5,7,3',4'-tetramethylluteolin inhibits the reaction [[Methotrexate affects bilirubin transport] which results in increased abundance of Bilirubin], in Serum (PMID 33530773)
- 5,7,3',4'-tetramethylluteolin inhibits the reaction [[Methotrexate affects creatinine metabolic process] which results in increased abundance of Creatinine], in Serum (PMID 33530773)
- 5,7,3',4'-tetramethylluteolin inhibits the reaction [[lead acetate results in increased detection of oxidative stress] which results in increased abundance of Lipid Peroxides], in Cerebral Cortex (PMID 32208856)
- 5,7,3',4'-tetramethylluteolin inhibits the reaction [[lead acetate results in increased detection of oxidative stress] which results in increased abundance of Nitric Oxide], in Cerebral Cortex (PMID 32208856)
- 5,7,3',4'-tetramethylluteolin inhibits the reaction [[Methotrexate results in increased detection of oxidative stress] which results in decreased abundance of Glutathione], in Liver (PMID 33530773)
- 5,7,3',4'-tetramethylluteolin inhibits the reaction [[Methotrexate results in increased detection of oxidative stress] which results in decreased abundance of Glutathione], in Kidney (PMID 33530773)
- 5,7,3',4'-tetramethylluteolin inhibits the reaction [[Methotrexate results in increased detection of oxidative stress] which results in increased abundance of Malondialdehyde], in Liver (PMID 33530773)
- 5,7,3',4'-tetramethylluteolin inhibits the reaction [[Methotrexate results in increased detection of oxidative stress] which results in increased abundance of Malondialdehyde], in Kidney (PMID 33530773)
- 5,7,3',4'-tetramethylluteolin results in decreased detection of oxidative stress, in Kidney (PMID 33530773)
- [5,7,3',4'-tetramethylluteolin results in decreased detection of oxidative stress] which results in decreased abundance of Malondialdehyde, in Kidney (PMID 33530773)
- 5,7,3',4'-tetramethylluteolin inhibits the reaction [[lead acetate affects glutathione metabolic process] which results in decreased abundance of Glutathione], in Cerebral Cortex (PMID 32208856)
- 5,7,3',4'-tetramethylluteolin inhibits the reaction [Methotrexate results in decreased glutathione peroxidase activity], in Liver (PMID 33530773)
- 5,7,3',4'-tetramethylluteolin inhibits the reaction [Methotrexate results in decreased glutathione peroxidase activity], in Kidney (PMID 33530773)
- 5,7,3',4'-tetramethylluteolin inhibits the reaction [Methotrexate results in increased L-aspartate:2-oxoglutarate aminotransferase activity], in Serum (PMID 33530773)
- 5,7,3',4'-tetramethylluteolin inhibits the reaction [Methotrexate results in increased leukocyte migration involved in inflammatory response], in Liver (PMID 33530773)
- 5,7,3',4'-tetramethylluteolin inhibits the reaction [Methotrexate results in increased leukocyte migration involved in inflammatory response], in Kidney (PMID 33530773)
- 5,7,3',4'-tetramethylluteolin inhibits the reaction [[lead acetate affects metal ion homeostasis] which results in increased abundance of Lead], in Cerebral Cortex (PMID 32208856)
- 5,7,3',4'-tetramethylluteolin inhibits the reaction [Methotrexate results in decreased superoxide dismutase activity], in Liver (PMID 33530773)
- 5,7,3',4'-tetramethylluteolin inhibits the reaction [Methotrexate results in decreased superoxide dismutase activity], in Kidney (PMID 33530773)
- 5,7,3',4'-tetramethylluteolin results in increased superoxide dismutase activity, in Liver (PMID 33530773)
- 5,7,3',4'-tetramethylluteolin inhibits the reaction [[Methotrexate affects urea metabolic process] which results in increased abundance of Urea], in Serum (PMID 33530773)
- 5,7,3',4'-tetramethylluteolin inhibits the reaction [Methotrexate results in increased vacuole organization], in Liver (PMID 33530773)
